Type: small molecule
Organism: Homo sapiens

Targets:
- [this small molecule] up-regulates the activity of LPAR1 by chemical activation. PMID 31160049
- [this small molecule] up-regulates the activity of LPAR2 by chemical activation. PMID 31160049
- [this small molecule] up-regulates the activity of LPAR3 by chemical activation. PMID 31160049
- [this small molecule] up-regulates the activity of LPAR4 by chemical activation. PMID 31160049
- [this small molecule] up-regulates the activity of LPAR5 by chemical activation. PMID 31160049
- [this small molecule] up-regulates the activity of LPAR6 by chemical activation. PMID 31160049
- [this small molecule] down-regulates the activity of hsa-miR-122-5p (microRNA) by chemical activation (indirect). PMID 25965999

Regulator: lysophosphatidic acid
Identifier: CHEBI:132742